heme transport system substrate-binding protein
KEGG ortholog K25113
Symbol: htsA, isdE

Functional classification:
KEGG Orthology (KO) > Brite Hierarchies > Protein families: signaling and cellular processes > Transporters
Transporters > ABC transporters, prokaryotic type > Metallic cation, iron-siderophore and vitamin B12 transporters > Heme transporter

Cross-references:
COG: COG0614
TC: 3.A.1.14

References:
Lei B et al. Identification and characterization of HtsA, a second heme-binding protein made by Streptococcus pyogenes. Infect Immun 71:5962-9 (2003) doi:10.1128/IAI.71.10.5962-5969.2003
Liu M et al. Direct hemin transfer from IsdA to IsdC in the iron-regulated surface determinant (Isd) heme acquisition system of Staphylococcus aureus. J Biol Chem 283:6668-76 (2008) doi:10.1074/jbc.M708372200
